RHEA:63644: peptide-O-fucosyltransferase

Enzyme classification: EC 2.4.1.221, peptide-O-fucosyltransferase
Equation: L-seryl-[protein] + GDP-beta-L-fucose = 3-O-(alpha-L-fucosyl)-L-seryl-[protein] + GDP + H(+)
Participants:
- L-seryl-[protein]: GENERIC:9863; reactive part L-serine residue (CHEBI:29999)
- GDP-beta-L-fucose [GDP-β-L-fucose(2−)]: CHEBI:57273; formula C16H23N5O15P2, charge -2; SMILES C[C@@H]1O[C@H](OP(=O)([O-])OP(=O)([O-])OC[C@H]2O[C@@H](n3cnc4c(=O)[nH]c(N)nc43)[C@H](O)[C@@H]2O)[C@@H](O)[C@H](O)[C@@H]1O
- 3-O-(alpha-L-fucosyl)-L-seryl-[protein]: GENERIC:17914; reactive part 3-O-(alpha-L-fucosyl)-L-seryl residue (CHEBI:189632)
- GDP [GDP(3−)]: CHEBI:58189; formula C10H12N5O11P2, charge -3; SMILES Nc1nc2c(ncn2[C@@H]2O[C@H](COP(=O)([O-])OP(=O)([O-])[O-])[C@@H](O)[C@H]2O)c(=O)[nH]1
- H(+) [hydron]: CHEBI:15378; formula H, charge 1; SMILES [H+]
Reaction SMILES (left to right): *N[C@@H](CO)C(*)=O.C[C@@H]1O[C@H](OP(=O)([O-])OP(=O)([O-])OC[C@H]2O[C@@H](N3/C=N\C4=C3N=C(N)NC4=O)[C@H](O)[C@@H]2O)[C@@H](O)[C@H](O)[C@@H]1O>>*N[C@@H](CO[C@@H]1O[C@@H](C)[C@@H](O)[C@@H](O)[C@@H]1O)C(*)=O.NC1=NC2=C(N=CN2[C@@H]2O[C@H](COP(=O)([O-])OP(=O)([O-])[O-])[C@@H](O)[C@H]2O)C(=O)N1.[H+]
Status: approved, chemically balanced.
Cross-references: MetaCyc 2.4.1.221-RXN; MetaCyc RXN-22953; KEGG R09295
General form of 1 reaction(s):
- L-seryl-[EGF-like domain protein] + GDP-beta-L-fucose = 3-O-(alpha-L-fucosyl)-L-seryl-[EGF-like domain protein] + GDP + H(+) (RHEA:70535)

Enzymes curated in Swiss-Prot (34 proteins, 20 organisms):
- Arabidopsis thaliana (Mouse-ear cress): SPY, Probable UDP-N-acetylglucosamine--peptide N-acetylglucosaminyltransferase SPINDLY (Q96301; physiological direction left-to-right; experimental; PMID:28244988)
- Caenorhabditis elegans: pfut-1, GDP-fucose protein O-fucosyltransferase 1 (Q18014; physiological direction left-to-right; experimental; PMID:21966509); pad-2, GDP-fucose protein O-fucosyltransferase 2 (Q8WR51; physiological direction left-to-right; experimental; PMID:26854667)
- Cricetulus griseus (Chinese hamster) (Cricetulus barabensis griseus): POFUT1, GDP-fucose protein O-fucosyltransferase 1 (P83337; physiological direction left-to-right; experimental; PMID:8358148, PMID:9023546, PMID:9525914)
- Drosophila melanogaster (Fruit fly): Ofut1, GDP-fucose protein O-fucosyltransferase 1 (Q9V6X7; physiological direction left-to-right; experimental; PMID:12909620, PMID:15692013); Ofut2, GDP-fucose protein O-fucosyltransferase 2 (Q9W589; physiological direction left-to-right; experimental; PMID:16464857)
- Homo sapiens (Human): POFUT4, GDP-fucose protein O-fucosyltransferase 4 (Q495W5; physiological direction left-to-right; experimental; PMID:39775168); POFUT3, GDP-fucose protein O-fucosyltransferase 3 (Q6P4F1; physiological direction left-to-right; experimental; PMID:39775168); POFUT1, GDP-fucose protein O-fucosyltransferase 1 (Q9H488; physiological direction left-to-right; experimental; PMID:11524432); POFUT2, GDP-fucose protein O-fucosyltransferase 2 (Q9Y2G5; physiological direction left-to-right; experimental; PMID:16464858, PMID:22588082)
- Mus musculus (Mouse): Pofut3, GDP-fucose protein O-fucosyltransferase 3 (Q5F2L2; physiological direction left-to-right; by similarity); Pofut4, GDP-fucose protein O-fucosyltransferase 4 (Q8BHC9; physiological direction left-to-right; by similarity); Pofut2, GDP-fucose protein O-fucosyltransferase 2 (Q8VHI3; physiological direction left-to-right; experimental; PMID:20637190); Pofut1, GDP-fucose protein O-fucosyltransferase 1 (Q91ZW2; physiological direction left-to-right; curator inference; PMID:18775496)
- Plasmodium vivax (strain Salvador I): POFUT2, GDP-fucose protein O-fucosyltransferase 2 (A5K6G1; physiological direction left-to-right; experimental; PMID:28916755)
- Rattus norvegicus (Rat): Pofut3, GDP-fucose protein O-fucosyltransferase 3 (Q5F2L1; physiological direction left-to-right; by similarity); Pofut4, GDP-fucose protein O-fucosyltransferase 4 (Q68FV3; physiological direction left-to-right; by similarity); Pofut1, GDP-fucose protein O-fucosyltransferase 1 (Q6EV70; physiological direction left-to-right; experimental; PMID:9023546)
- Bos taurus (Bovine): POFUT3, GDP-fucose protein O-fucosyltransferase 3 (Q6A198; physiological direction left-to-right; by similarity)
- Canis lupus familiaris (Dog) (Canis familiaris): POFUT3, GDP-fucose protein O-fucosyltransferase 3 (Q5F2N4; physiological direction left-to-right; by similarity)
- Danio rerio (Zebrafish) (Brachydanio rerio): pofut4, GDP-fucose protein O-fucosyltransferase 4 (Q08C60; physiological direction left-to-right; by similarity); pofut3, GDP-fucose protein O-fucosyltransferase 3 (Q5F2N3; physiological direction left-to-right; by similarity)
- Gallus gallus (Chicken): POFUT3, GDP-fucose protein O-fucosyltransferase 3 (Q8AWB5; physiological direction left-to-right; by similarity); POFUT4, GDP-fucose protein O-fucosyltransferase 4 (Q8AWC7; physiological direction left-to-right; by similarity)
- Oryzias latipes (Japanese rice fish) (Japanese killifish): pofut4, GDP-fucose protein O-fucosyltransferase 4 (Q5F2N2; physiological direction left-to-right; by similarity)
- Pan troglodytes (Chimpanzee): POFUT2, GDP-fucose protein O-fucosyltransferase 2 (Q6EV56; physiological direction left-to-right; by similarity); POFUT1, GDP-fucose protein O-fucosyltransferase 1 (Q6EV69; physiological direction left-to-right; by similarity)
- Plasmodium berghei (strain Anka): POFUT2, GDP-fucose protein O-fucosyltransferase 2 (A0A509AKB8; physiological direction left-to-right; by similarity)
- Plasmodium falciparum (isolate NF54): POFUT2, GDP-fucose protein O-fucosyltransferase 2 (W7K6N5; physiological direction left-to-right; by similarity)
- Takifugu rubripes (Japanese pufferfish) (Fugu rubripes): pofut4, GDP-fucose protein O-fucosyltransferase 4 (Q70AG8; physiological direction left-to-right; by similarity)
- Toxoplasma gondii (strain ATCC 50853 / GT1): POFUT2, GDP-fucose protein O-fucosyltransferase 2 (S7WCF5; physiological direction left-to-right; curator inference; PMID:30514763, PMID:30538131)
- Xenopus laevis (African clawed frog): pofut3, GDP-fucose protein O-fucosyltransferase 3 (Q6NTZ6; physiological direction left-to-right; by similarity)
- Xenopus tropicalis (Western clawed frog) (Silurana tropicalis): pofut4, GDP-fucose protein O-fucosyltransferase 4 (Q6A1G2; physiological direction left-to-right; by similarity); pofut3, GDP-fucose protein O-fucosyltransferase 3 (Q6A1G3; physiological direction left-to-right; by similarity)

Literature: PMID:9525914, PMID:28244988, PMID:11524432, PMID:26854667, PMID:39775168
